Organism: Alkaliphilus metalliredigens (strain QYMF)

Sub-pathway: AMP from IMP
Step 1 of 2: Adenylosuccinate synthetase, gene purA (Amet_4765), UniProt A6TXB3, EC 6.3.4.4
  IMP + L-aspartate + GTP = N(6)-(1,2-dicarboxyethyl)-AMP + GDP + phosphate + 2 H(+) [RHEA:15753]
  Cofactors: Mg(2+)
  Location: Cytoplasm
  Function: Plays an important role in the de novo pathway of purine nucleotide biosynthesis. Catalyzes the first committed step in the biosynthesis of AMP from IMP.
  Evidence for the pathway: by sequence model

Pathway: AMP biosynthesis via de novo pathway (purine metabolism) in Alkaliphilus metalliredigens (strain QYMF).
